Reaction: NAD+:poly(adenosine diphosphate D-ribose)ADP-D-ribosyltransferase
KEGG reaction R04176

Equation:
NAD+ + ADP-D-ribosyl-acceptor <=> Nicotinamide + ADP-D-ribosyl-acceptor + H+

Compounds:
NAD+ (C00003, C21H28N7O14P2)
H+ (C00080, H)
Nicotinamide (C00153, C6H6N2O)
ADP-D-ribosyl-acceptor (C03245)

Substrate-product pairs:
NAD+ / Nicotinamide (RC00033)

Enzymes:
NAD+ ADP-ribosyltransferase (EC 2.4.2.30)
